RHEA:49180: bacteriochlorophyllide d C-20 methyltransferase

Enzyme classification: EC 2.1.1.333, bacteriochlorophyllide d C-20 methyltransferase
Equation: a bacteriochlorophyllide d + S-adenosyl-L-methionine = a bacteriochlorophyllide c + S-adenosyl-L-homocysteine + H(+)
Left side:
- a bacteriochlorophyllide d [bacteriochlorophyllide d(1−)]: CHEBI:90955; formula C31H27MgN4O4R2, charge -1; SMILES *CC1=C(C)C2=[N+]3C1=Cc1c(*)c4c5n1[Mg-2]31n3c(c(C)c(C(C)O)c3=C2)=CC2=[N+]1C(=C5CC4=O)[C@@H](CCC(=O)[O-])[C@@H]2C
- S-adenosyl-L-methionine [S-adenosyl-L-methionine zwitterion]: CHEBI:59789; formula C15H23N6O5S, charge 1; SMILES C[S+](CC[C@H]([NH3+])C(=O)[O-])C[C@H]1O[C@@H](n2cnc3c(N)ncnc32)[C@H](O)[C@@H]1O
Right side:
- a bacteriochlorophyllide c [bacteriochlorophyllide c(1−)]: CHEBI:90965; formula C32H29MgN4O4R2, charge -1; SMILES *CC1=C(C)C2=[N+]3C1=Cc1c(*)c4c5n1[Mg-2]31n3c(c(C(C)O)c(C)c3=C(C)C3=[N+]1C(=C5CC4=O)[C@@H](CCC(=O)[O-])[C@@H]3C)=C2
- S-adenosyl-L-homocysteine [S-adenosyl-L-homocysteine zwitterion]: CHEBI:57856; formula C14H20N6O5S, charge 0; SMILES Nc1ncnc2c1ncn2[C@@H]1O[C@H](CSCC[C@H]([NH3+])C(=O)[O-])[C@@H](O)[C@H]1O
- H(+) [hydron]: CHEBI:15378; formula H, charge 1; SMILES [H+]
Reaction SMILES (left to right): *CC1=C(C)C2=[N+]3/C1=C\C1=C(/*)C4=C5C(=C6[C@@H](CCC(=O)[O-])[C@H](C)C7=[N+]6[Mg-2]3(N51)N1/C(=C\7)C(C)=C(C(C)O)/C1=C/2)CC4=O.C[S+](CC[C@H]([NH3+])C(=O)[O-])C[C@H]1O[C@@H](N2C=NC3=C2N=CN=C3N)[C@H](O)[C@@H]1O>>*CC1=C(C)C2=[N+]3/C1=C\C1=C(/*)C4=C5C(=C6[C@@H](CCC(=O)[O-])[C@H](C)C7=[N+]6[Mg-2]3(N51)N1/C(=C\2)C(C(C)O)=C(C)/C1=C/7C)CC4=O.NC1=NC=NC2=C1N=CN2[C@@H]1O[C@H](CSCC[C@H]([NH3+])C(=O)[O-])[C@@H](O)[C@H]1O.[H+]
Status: approved, chemically balanced.
Cross-references: KEGG R09063; MetaCyc RXN-17449

Enzymes curated in Swiss-Prot (1 proteins, 1 organisms):
- Chlorobaculum tepidum (strain ATCC 49652 / DSM 12025 / NBRC 103806 / TLS) (Chlorobium tepidum): bchU, Bacteriochlorophyllide d C-20 methyltransferase (Q8KGE0; curator inference; PMID:15090495, PMID:16797589)

Literature: PMID:17586634
